MNXR180665: 7-dehydrodesmosterol desaturase

Reaction: FADH2 (MNXM1105762) + 2 H(+) (MNXM1) + 7-dehydrodesmosterol (MNXM941) = FAD (MNXM1364149) + 5alpha-cholesta-7,24-dien-3beta-ol (MNXM730468)
Mass and charge balanced.

The same reaction in each source database:
- BiGG DDSMSTOLD (7-dehydrodesmosterol desaturase): Flavin adenine dinucleotide reduced + 7-Dehydrodesmosterol = Flavin adenine dinucleotide oxidized + 5alpha-Cholesta-7,24-dien-3beta-ol
- ModelSEED rxn34597 (7-dehydrodesmosterol desaturase; R_DDSMSTOLD): FAD + 5alpha-Cholesta-7,24-dien-3beta-ol = FADH2 + 7-Dehydrodesmosterol
